EC 1.1.1.83, D-malate dehydrogenase (decarboxylating) (SABIO-RK enzyme)
Other names: (R)-malate:NAD+ oxidoreductase (decarboxylating); D-malate dehydrogenase; D-malic enzyme; bifunctional L(+)-tartrate dehydrogenase-D(+)-malate (decarboxylating)
Class: Oxidoreductases > Acting on the CH-OH group of donors > With NAD(+) or NADP(+) as acceptor

Reactions measured:
- NAD+ + D-Malate <-> Pyruvate + NADH + H+ + CO2